AA metabolic network in human PMNs
Screening drug target combinations in disease-related molecular networks. Min Luo, et al. BMC Bioinformatics. 2019;20(Suppl 7):198. PMC6509874, Fig. 1

The AA metabolic network in human PMNs. AA is metabolized through three main pathways: the 5-LOX pathway (red line), the 15-LOX pathway (blue line), and the COX-2 pathway (green line). PGE2, LTA4, and LTB4 are the major inflammatory mediators produced in the COX-2 and 5-LOX pathways. A total of 24 feedback loops, which are involved in the network, make important contributions to the regulation of inflammatory mediators
